Kinetic measurements of one enzymatic reaction
Escherichia coli: kojibiose phosphorylase (EC 2.4.1.230), ycjT (P77154). Source: Discovery of a Kojibiose Phosphorylase in Escherichia coli K-12 (PMID 29684280).
  - forward direction; rate law Michaelis-Menten; recombinant; 30 °C; kcat/Km(beta-D-Glucose 1-phosphate) 7 ± 0.1 M^-1 s^-1, concentration(unknown compound) 5e-07 M, kcat 0.014 ± 0.001 s^-1, Km(beta-D-Glucose 1-phosphate) 0.00201 ± 0.00031 M

Reaction: H2O + beta-D-Glucose 1-phosphate <-> Phosphate + D-Glucose (SABIO-RK)